MetaCyc pathway: spheroidene and spheroidenone biosynthesis

8 reactions in ModelSEED biochemistry, ordered through shared intermediates.

1. rxn07363 | lycopene hydro-lyase (1-hydroxy-1,2-dihydrolycopene-forming) | H2O + Neurosporene <=> Chloroxanthin | EC 4.2.1.131; dG'0 -1.6 +/- 0.5 kcal/mol (eQuilibrator)
2. rxn07364 | demethylspheroidene O-methyltransferase | Chloroxanthin <=> Methoxyneurosporene | EC 2.1.1.-, 2.1.1.210
3. rxn21021 | methoxyneurosporene 3,4-desaturase | O2 + Methoxyneurosporene + Donor-H2 <=> 2 H2O + Spheroidene + Acceptor | EC 1.14.99.-
4. rxn21022 | spheroidene monooxygenase | O2 + Spheroidene + Reduced-ferredoxins <=> H2O + Spheroidenone + Oxidized-ferredoxins | EC 1.14.15.-
5. rxn07366 | S-adenosyl-L-methionine:demethylspheroidene O-methyltransferase | S-Adenosyl-L-methionine + Demethylspheroidene <=> S-Adenosyl-homocysteine + H+ + Spheroidene | EC 2.1.1.210
6. rxn46342 | unnamed reaction | 2 O2 + 4 H+ + Spheroidene + 4 Reduced-ferredoxins <=> 3 H2O + Spheroidenone + 4 Oxidized-ferredoxins
7. rxn21020 | 1-hydroxyneurosporene 3,4-desaturase | O2 + Chloroxanthin + Donor-H2 <=> 2 H2O + Demethylspheroidene + Acceptor | EC 1.14.99.-, 1.14.99.M7
8. rxn39819 | demethylspheroidene O-methyltransferase | S-Adenosyl-L-methionine + Chloroxanthin <=> S-Adenosyl-homocysteine + H+ + Methoxyneurosporene

Classes: C40 Carotenoid Biosynthesis; Tetraterpenoid Biosynthesis; Carotenoid Biosynthesis; Terpenoid Biosynthesis; Secondary Metabolite Biosynthesis